MNXR154584: Alginate secretion AlgE dependent

Reaction: Alginate 3 units of acetylated D mannuronate and 2 units ofL guluronate [side 1] = Alginate 3 units of acetylated D mannuronate and 2 units ofL guluronate [side 2]
Mass and charge balanced. Transport between compartments.
Compounds:
- Alginate 3 units of acetylated D mannuronate and 2 units ofL guluronate (MNXM1092548; biggM:algac_MG_32)

The same reaction in each source database:
- BiGG ALGSex8 (Alginate secretion AlgE dependent): Alginate  3 units of acetylated D mannuronate and 2 units ofL guluronate [extracellular] = Alginate  3 units of acetylated D mannuronate and 2 units ofL guluronate [periplasm]
- BiGG EX_algac_MG_32_e (Alginate 3 units of acetylated D mannuronate and 2 units of L guluronate exchange): Alginate  3 units of acetylated D mannuronate and 2 units ofL guluronate [model boundary] = Alginate  3 units of acetylated D mannuronate and 2 units ofL guluronate [extracellular]
